MNXR169918: alcohol-forming fatty acyl-CoA reductase (NADPH)

Reaction: a long-chain primary fatty alcohol + 2 NADP(+) + CoA = a long-chain fatty acyl-CoA + 2 NADPH
Not balanced or not checked.
Compounds:
- a long-chain primary fatty alcohol (MNXM1107910; chebi:77396), CH3O*, charge 0, SMILES [*]CO
- NADP(+) (MNXM5; chebi:58349), C21H25N7O17P3, charge -3, SMILES NC(=O)C1=CC=C[N+]([C@@H]2O[C@H](COP(=O)([O-])OP(=O)([O-])OC[C@H]3O[C@@H](N4C=NC5=C4N=CN=C5N)[C@H](OP(=O)([O-])[O-])[C@@H]3O)[C@@H](O)[C@H]2O)=C1
- CoA (MNXM727276; chebi:57287), C21H32N7O16P3S, charge -4, SMILES CC(C)(COP(=O)([O-])OP(=O)([O-])OC[C@H]1O[C@@H](N2C=NC3=C2N=CN=C3N)[C@H](O)[C@@H]1OP(=O)([O-])[O-])[C@@H](O)C(=O)NCCC(=O)NCCS
- a long-chain fatty acyl-CoA (MNXM146118; chebi:83139), C22H31N7O17P3S*, charge -4, SMILES [*]C(=O)SCCNC(=O)CCNC(=O)[C@H](O)C(C)(C)COP(=O)([O-])OP(=O)([O-])OC[C@H]1O[C@@H](N2C=NC3=C2N=CN=C3N)[C@H](O)[C@@H]1OP(=O)([O-])[O-]
- NADPH (MNXM738702; chebi:57783), C21H26N7O17P3, charge -4, SMILES NC(=O)C1=CN([C@@H]2O[C@H](COP(=O)([O-])OP(=O)([O-])OC[C@H]3O[C@@H](N4C=NC5=C4N=CN=C5N)[C@H](OP(=O)([O-])[O-])[C@@H]3O)[C@@H](O)[C@H]2O)C=CC1
EC numbers: 1.2.1.84 (alcohol-forming fatty acyl-CoA reductase (NADPH))

The same reaction in each source database:
- Rhea 52716: a long-chain fatty acyl-CoA + 2 NADPH + 2 H(+) = a long-chain primary fatty alcohol + 2 NADP(+) + CoA
